EC 4.2.1.40: glucarate dehydratase (BRENDA)
Reaction: D-glucarate = 5-dehydro-4-deoxy-D-glucarate + H2O
Class: Lyases > Carbon-oxygen lyases > Hydro-lyases
Synonyms: dehydratase, glucarate, D-Glucarate dehydratase, GlucD, GDH, glucarate dehydratase
BRENDA pathways: degradation of sugar acids
KEGG pathways: Ascorbate and aldarate metabolism
MetaCyc pathways: D-glucarate degradation I; D-glucarate degradation II

Protein in Escherichia coli: studied in [Marsh 1985, Hubbard 1998, Blumenthal 1966]; gudD (P0AES2) [Gulick 2000, Gulick 2001]
Natural substrates and products in Escherichia coli: D-Glucarate -> ? (first step in D-glucarate metabolism in bacteria) [Blumenthal 1966]
Substrates and products in Escherichia coli: D-glucarate -> 3-deoxy-L-threo-2-hexulosarate + H2O (product: i.e. 4-deoxy-5-ketoglucarate) [Hubbard 1998]; D-glucarate <=> D-idarate (epimerization; product: epimerization) [Hubbard 1998]; D-idarate <=> D-glucarate (epimerization; product: epimerization) [Hubbard 1998]; L-idarate -> 3-deoxy-L-threo-2-hexulosarate (product: i.e. 4-deoxy-5-ketoglucarate) [Hubbard 1998, Blumenthal 1966]; D-glucarate => 3-deoxy-L-threo-2-hexulosarate + H2O (product: i.e. 4-deoxy-5-ketoglucarate) [Blumenthal 1966]; 4-deoxy-4-fluoro-D-glucarate -> ? [Gulick 2000, Gulick 2001]; D-glucarate -> 3-deoxy-L-threo-2-hexulosarate + H2O [Gulick 2000, Gulick 2001]; L-idarate -> 3-deoxy-L-threo-2-hexulosarate [Gulick 2000, Gulick 2001]
Metals and ions in Escherichia coli: Mg2+ (required) [Marsh 1985]; Mg2+ (80 mM optimal) [Blumenthal 1966]; Mn2+ (less than one-third as effective as Mg2+) [Blumenthal 1966]; Mg2+ (located at the active site) [Gulick 2000]
Inhibitors (-) in Escherichia coli: Co2+ (high concentrations) [Blumenthal 1966]; D-idaric acid [Blumenthal 1966]; EDTA [Blumenthal 1966]; galactaric acid [Blumenthal 1966]; Mn2+ (high concentrations) [Blumenthal 1966]; p-chloromercuribenzene sulfonate [Blumenthal 1966]; 4-deoxy-D-glucarate [Gulick 2000]; xylarohydroxamate [Gulick 2000]
KM in Escherichia coli: 0.016 mM for L-idarate [Hubbard 1998]; 0.06 mM for D-glucarate [Hubbard 1998]; 0.8 mM for D-glucarate [Blumenthal 1966]
kcat in Escherichia coli: 20 s-1 for D-glucarate [Hubbard 1998]; 20 s-1 for L-idarate [Hubbard 1998]; 0.00025 s-1 for L-idarate (H339N mutant, pH 7.5, 22°C) [Gulick 2000]; 0.00033 s-1 for D-glucarate (H339N mutant, pH 7.5, 22°C) [Gulick 2000]; 0.001 s-1 for D-glucarate (K207R mutant, pH 7.5, 22°C) [Gulick 2000]; 0.0015 s-1 for L-idarate (K207Q mutant, pH 7.5, 22°C) [Gulick 2000]; 0.0015 s-1 for L-idarate (K207R mutant, pH 7.5, 22°C) [Gulick 2000]; 0.005 s-1 for D-glucarate (K207Q mutant, pH 7.5, 22°C) [Gulick 2000]; 0.0051 s-1 for L-idarate (H339A mutant, pH 7.5, 22°C) [Gulick 2000]; 0.016 s-1 for D-glucarate (H339A mutant, pH 7.5, 22°C) [Gulick 2000]; 0.02 s-1 for D-glucarate (H339Q mutant, pH 7.5, 22°C) [Gulick 2000]; 0.02 s-1 for L-idarate (H339Q mutant, pH 7.5, 22°C) [Gulick 2000]; 0.08 s-1 for L-idarate (Y150F mutant, pH 7.5, 22°C) [Gulick 2000]; 0.19 s-1 for D-glucarate (Y150F mutant, pH 7.5, 22°C) [Gulick 2000]; 1 s-1 for D-glucarate (D366A mutant, pH 7.5, 22°C) [Gulick 2000]; 1.5 s-1 for L-idarate (D366A mutant, pH 7.5, 22°C) [Gulick 2000]; 1.8 s-1 for D-glucarate (D366N mutant, pH 7.5, 22°C) [Gulick 2000]; 8 s-1 for L-idarate (D366N mutant, pH 7.5, 22°C) [Gulick 2000]; 34 s-1 for L-idarate (pH 7.5, 22°C, wild-type enzyme) [Gulick 2000]; 35 s-1 for D-glucarate (pH 7.5, 22°C, wild-type enzyme) [Gulick 2000, Gulick 2001]; 0.004 s-1 for D-glucarate (pH 7.5, 22°C, N341L mutant) [Gulick 2001]; 0.022 s-1 for D-glucarate (pH 7.5, 22°C, N341D mutant) [Gulick 2001]; 0.036 s-1 for L-idarate (pH 7.5, 22°C, N341L mutant) [Gulick 2001]; 0.099 s-1 for L-idarate (pH 7.5, 22°C, N341D mutant) [Gulick 2001]; 0.28 s-1 for 4-deoxy-4-fluoro-D-glucarate (pH 7.5, 22°C, N341D mutant) [Gulick 2001]; 2.7 s-1 for 4-deoxy-4-fluoro-D-glucarate (pH 7.5, 22°C, N341L mutant) [Gulick 2001]; 35 s-1 for L-idarate (pH 7.5, 22°C, wild-type enzyme) [Gulick 2001]; 44 s-1 for 4-deoxy-4-fluoro-D-glucarate (pH 7.5, 22°C, wild-type enzyme) [Gulick 2001]
Specific activity in Escherichia coli: assay method [Marsh 1985]; 20.1 µmol/min/mg [Blumenthal 1966]
Variants in Escherichia coli: D366A (reduced kcat for D-glucarate and L-idarate) [Gulick 2000]; D366N (reduced kcat for D-glucarate and 3fold reduced kcat for L-idarate) [Gulick 2000]; H339A (reduced kcat for D-glucarate and L-idarate) [Gulick 2000]; H339N (reduced kcat for D-glucarate and L-idarate) [Gulick 2000]; H339Q (reduced kcat for D-glucarate and L-idarate) [Gulick 2000]; K207Q (reduced kcat for D-glucarate and L-idarate) [Gulick 2000]; K207R (reduced kcat for D-glucarate and L-idarate) [Gulick 2000]; Y150F (significant reduction of kcat for D-glucarate and L-idarate) [Gulick 2000]; N341D (do not catalyze the dehydrofluorination of 4-deoxy-4-fluoro-D-glucarate) [Gulick 2001]; N341L (catalyzes the dehydrofluorination of 4-deoxy-4-fluoro-D-glucarate) [Gulick 2001]
Molecular weight in Escherichia coli: sequence alignment [Hubbard 1998]
pH optimum in Escherichia coli: 7.2 (Tris-maleate buffer) [Blumenthal 1966]; 7.5 (barbital buffer) [Blumenthal 1966]; 7.5-8.5 (Tris-HCl buffer) [Blumenthal 1966]
pH stability in Escherichia coli: 5-6 (moderately stable) [Blumenthal 1966]; 7.5 (most stable near) [Blumenthal 1966]
Crystal structure in Escherichia coli: hanging drop vapor diffusion method [Gulick 2000, Gulick 2001]

Protein in Pseudomonas putida: studied in [Hubbard 1998, Palmer 1997, Palmer 1996, Palmer 1998, Tian 2013]; gudD (P42206) [Gulick 1998]
Reaction and mechanism in Pseudomonas putida: D-glucarate = 5-dehydro-4-deoxy-D-glucarate + H2O (regiospecific) [Palmer 1996]; D-glucarate = 5-dehydro-4-deoxy-D-glucarate + H2O (mechanism) [Palmer 1998]
Natural substrates and products in Pseudomonas putida: D-glucarate -> 5-dehydro-4-deoxy-D-glucarate + H2O [Tian 2013]; D-idarate -> L-glucarate [Tian 2013]; L-idarate -> 3-deoxy-L-threo-2-hexulosarate [Tian 2013]
Substrates and products in Pseudomonas putida: D-glucarate -> 3-deoxy-L-threo-2-hexulosarate + H2O (product: i.e. 4-deoxy-5-ketoglucarate) [Hubbard 1998, Palmer 1996, Palmer 1998]; D-glucarate <=> D-idarate (epimerization; product: epimerization) [Hubbard 1998, Palmer 1996]; D-idarate <=> D-glucarate (epimerization; product: epimerization) [Hubbard 1998, Palmer 1996]; L-idarate -> 3-deoxy-L-threo-2-hexulosarate (product: i.e. 4-deoxy-5-ketoglucarate) [Hubbard 1998, Palmer 1998]; D-glucarate -> 3-deoxy-L-threo-2-hexulosarate + H2O i.e. 4-deoxy-5-ketoglucarate [Palmer 1997]; L-idarate -> 3-deoxy-L-threo-2-hexulosarate i.e. 4-deoxy-5-ketoglucarate [Palmer 1997]; L-idarate -> 3-deoxy-L-threo-2-hexulosarate [Palmer 1996]
KM in Pseudomonas putida: 0.067 mM for D-glucarate [Palmer 1996]; 0.65 mM for D-glucarate [Palmer 1996]
kcat in Pseudomonas putida: 3 s-1 for D-glucarate [Palmer 1996]; 4 s-1 for L-idarate [Palmer 1996]; 17 s-1 for D-glucarate [Palmer 1998]; 21 s-1 for L-idarate [Palmer 1998]
Molecular weight in Pseudomonas putida: sequence alignment [Hubbard 1998]
Crystal structure in Pseudomonas putida: crystal structure at 2.3 A resolution [Gulick 1998]
Cloning in Pseudomonas putida: expression in Escherichia coli [Palmer 1998]
Names used in Pseudomonas putida: D-Glucarate dehydratase [Tian 2013]; GlucD [Tian 2013]

Protein in Pseudomonas sp.: A [Blumenthal 1990, Jeffcoat 1972]
Substrates and products in Pseudomonas sp.: D-glucarate -> 3-deoxy-L-threo-2-hexulosarate + H2O (product: i.e. 4-deoxy-5-ketoglucarate) [Jeffcoat 1972]
Metals and ions in Pseudomonas sp.: Mg2+ (required) [Jeffcoat 1972]
Inhibitors (-) in Pseudomonas sp.: (+)-tartrate (2.5 mM, 58% inhibition) [Jeffcoat 1972]; (-)-tartrate (2.5 mM, 5% inhibition) [Jeffcoat 1972]; 5,5'-dithiobis(2-nitrobenzoic acid) [Jeffcoat 1972]; 5-Amino-1H-tetrazole [Jeffcoat 1972]; EDTA (1 mM, 94.5% inhibition) [Jeffcoat 1972]; meso-tartrate (2.5 mM, 31% inhibition) [Jeffcoat 1972]; p-chloromercuribenzene sulfonate [Jeffcoat 1972]
KM in Pseudomonas sp.: 1.42 mM for D-glucarate [Jeffcoat 1972]
Specific activity in Pseudomonas sp.: 3.7 µmol/min/mg [Jeffcoat 1972]
pH optimum in Pseudomonas sp.: 8 [Jeffcoat 1972]
pH range in Pseudomonas sp.: 5.5-9.5 [Jeffcoat 1972]
Purification in Pseudomonas sp.: partial [Jeffcoat 1972]
Application in Pseudomonas sp.: analysis (assay of D-glucarate in human serum) [Blumenthal 1990]

Protein in Acinetobacter baylyi: gudD (Q6FFQ2) [Aghaie 2008]
Natural substrates and products in Acinetobacter baylyi: D-glucarate -> 5-dehydro-4-deoxy-D-glucarate + H2O [Aghaie 2008]
KM in Acinetobacter baylyi: 0.101 mM for D-glucarate [Aghaie 2008]
kcat in Acinetobacter baylyi: 6.39 s-1 for D-glucarate [Aghaie 2008]
Subunits in Acinetobacter baylyi: homotetramer [Aghaie 2008]
Molecular weight in Acinetobacter baylyi: 34960 Da (calculated) [Aghaie 2008]; 38000 Da (determined by SDS-PAGE) [Aghaie 2008]
Temperature optimum in Acinetobacter baylyi: 22 °C (activity assay) [Aghaie 2008]
Cloning in Acinetobacter baylyi: into the vector pEXP5-NT/TOPO for expression in Escherichia coli BL21DE3 cells [Aghaie 2008]
Purification in Acinetobacter baylyi: using a HisTrap FF and a Mono Q column, finally the protein is submitted to gel filtration on a Superdex 200 column [Aghaie 2008]
Names used in Acinetobacter baylyi: D-Glucarate dehydratase [Aghaie 2008]; GDH [Aghaie 2008]; glucarate dehydratase [Aghaie 2008]

Protein in Klebsiella aerogenes: studied in [Blumenthal 1966, Jeffcoat 1969]
Natural substrates and products in Klebsiella aerogenes: D-Glucarate -> ? (first step in D-glucarate metabolism in bacteria) [Blumenthal 1966]
Substrates and products in Klebsiella aerogenes: D-glucarate -> 3-deoxy-L-threo-2-hexulosarate + H2O (product: i.e. 4-deoxy-5-ketoglucarate) [Blumenthal 1966, Jeffcoat 1969]
Metals and ions in Klebsiella aerogenes: Mg2+ [Blumenthal 1966]; Mg2+ (required) [Jeffcoat 1969]
Purification in Klebsiella aerogenes: partial [Jeffcoat 1969]

Protein in Delftia acidovorans: studied in [Jeffcoat 1969]
Substrates and products in Delftia acidovorans: D-glucarate -> 3-deoxy-L-threo-2-hexulosarate + H2O (product: i.e. 4-deoxy-5-ketoglucarate) [Jeffcoat 1969]
Metals and ions in Delftia acidovorans: Mg2+ (required) [Jeffcoat 1969]
Specific activity in Delftia acidovorans: 2.87 µmol/min/mg [Jeffcoat 1969]
Purification in Delftia acidovorans: partial [Jeffcoat 1969]

Protein in Bacillus subtilis: studied in [Hubbard 1998, Blumenthal 1966]
Natural substrates and products in Bacillus subtilis: D-Glucarate -> ? (first step in D-glucarate metabolism in bacteria) [Blumenthal 1966]
Substrates and products in Bacillus subtilis: D-glucarate -> 3-deoxy-L-threo-2-hexulosarate + H2O [Hubbard 1998, Blumenthal 1966]
Molecular weight in Bacillus subtilis: sequence alignment [Hubbard 1998]

Protein in Citrobacter freundii / Klebsiella pneumoniae / Paracolobactrum sp. / Pectobacterium carotovorum / Priestia megaterium: studied in [Blumenthal 1966]
Natural substrates and products in Citrobacter freundii / Klebsiella pneumoniae / Paracolobactrum sp. / Pectobacterium carotovorum / Priestia megaterium: D-Glucarate -> ? (first step in D-glucarate metabolism in bacteria) [Blumenthal 1966]
Substrates and products in Citrobacter freundii / Klebsiella pneumoniae / Paracolobactrum sp. / Pectobacterium carotovorum / Priestia megaterium: D-glucarate -> 3-deoxy-L-threo-2-hexulosarate + H2O [Blumenthal 1966]

Protein in Pseudomonas sp. A: A [Blumenthal 1990, Jeffcoat 1972]
Substrates and products in Pseudomonas sp. A: D-glucarate -> 3-deoxy-L-threo-2-hexulosarate + H2O (product: i.e. 4-deoxy-5-ketoglucarate) [Jeffcoat 1972]

Substrates and products in Escherichia coli CR63MA: D-glucarate -> 3-deoxy-L-threo-2-hexulosarate + H2O (product: i.e. 4-deoxy-5-ketoglucarate) [Hubbard 1998]; L-idarate -> 3-deoxy-L-threo-2-hexulosarate (product: i.e. 4-deoxy-5-ketoglucarate) [Hubbard 1998]

References:
[Marsh 1985] Marsh, C.A. An enzymatic determination of D-glucaric acid by conversion to pyruvate (1985), Anal. Biochem., 145, 266-272.
[Blumenthal 1990] Blumenthal, H.J.; Lucuta, V.L.; Blumenthal, D.C. Specific enzymatic assay for D-glucarate in human serum (1990), Anal. Biochem., 185, 286-293.
[Hubbard 1998] Hubbard, B.K.; Koch, M.; Palmer, D.R.J.; Babbitt, P.C.; Gerlt, J.A. Evolution of enzymatic activities in the enolase superfamily: characterization of the (D)-glucarate/galactarate catabolic pathway in Escherichia coli (1998), Biochemistry, 37, 14369-14375.
[Jeffcoat 1972] Jeffcoat, R. Chemical modification and kinetic studies on glucarate hydro-lyase from a species of Pseudomonas A (1972), Eur. J. Biochem., 25, 515-523.
[Blumenthal 1966] Blumenthal, H.J. D-glucarate dehydratase (1966), Methods Enzymol., 9, 660-665.
[Jeffcoat 1969] Jeffcoat, R.; Hassall, H.; Dagley, S. The metabolism of D-glucarate by Pseudomonas acidovorans (1969), Biochem. J., 115, 969-976.
[Palmer 1997] Palmer, D.R.J.; Wieczorek, S.J.; Hubbard, B.K.; Mrachko, G.T.; Gerit, J.A. Importance of mechanistic imperatives in enzyme-catalyzed beta-elimination reactions: stereochemical consequences of the dehydration reaction catalyzed by D-galactonate dehydratase from Escherichia coli and D-glucarate dehydratase from Pseudomonas putida (1997), J. Am. Chem. Soc., 199, 9580-9581.
[Palmer 1996] Palmer, D.R.J.; Gerit, J.A. Evolution of enzymatic activities: multiple pathways for generating and partitioning a common enolic intermediate by glucarate dehydratase from Pseudomonas putida (1996), J. Am. Chem. Soc., 118, 10323-10342.
[Palmer 1998] Palmer, D.R.J.; Hubbard, B.K.; Gerit, J.A. Evolution of enzymatic activities in the enolase superfamily: partitioning of reactive intermediates by (D)-glucarate dehydratase from Pseudomonas putida (1998), Biochemistry, 37, 14350-14357.
[Gulick 1998] Gulick, A.M.; Palmer, D.R.J.; Babbitt, P.C.; Gerlt, J.A.; Rayment, I. Evolution of enzymatic activities in the enolase superfamily: crystal structure of (D)-glucarate dehydratase from Pseudomonas putida (1998), Biochemistry, 37, 14358-14368.
[Gulick 2000] Gulick, A.M.; Hubbard, B.K.; Gerlt, J.A.; Rayment, I. Evolution of enzymatic activities in the enolase superfamily: crystallographic and mutagenesis studies of the reaction catalyzed by D-glucarate dehydratase from Escherichia coli (2000), Biochemistry, 39, 4590-4602.
[Gulick 2001] Gulick, A.M.; Hubbard, B.K.; Gerlt, J.A.; Rayment, I. Evolution of enzymatic activities in the enolase superfamily: identification of the general acid catalyst in the active site of D-glucarate dehydratase from Escherichia coli (2001), Biochemistry, 40, 10054-10062.
[Aghaie 2008] Aghaie, A.; Lechaplais, C.; Sirven, P.; Tricot, S.; Besnard-Gonnet, M.; Muselet, D.; de Berardinis, V.; Kreimeyer, A.; Gyapay, G.; Salanoubat, M.; Perret, A. New Insights into the Alternative D-Glucarate Degradation Pathway (2008), J. Biol. Chem., 283, 15638-15646.
[Tian 2013] Tian, B.; Wallrapp, F.; Kalyanaraman, C.; Zhao, S.; Eriksson, L.A.; Jacobson, M.P. Predicting enzyme-substrate specificity with QM/MM methods: a case study of the stereospecificity of D-glucarate dehydratase (2013), Biochemistry, 52, 5511-5513.